EC 2.1.1.378: [methyl-Co(III) glycine betaine-specific corrinoid protein]-tetrahydrofolate methyltransferase (BRENDA)
KEGG pathways: One carbon pool by folate
MetaCyc pathways: glycine betaine degradation IV

Protein:
- mtgA (Q24SP6); Desulfitobacterium hafniense, Desulfitobacterium hafniense Y51 [Ticak 2014]

Substrates and products:
- methyl-cob(III)alamin + tetrahydrofolate -> cob(II)alamin + 5-methyltetrahydrofolate; Desulfitobacterium hafniense, Desulfitobacterium hafniense Y51 [Ticak 2014]

Cloning:
- expressed in Escherichia coli BL21(DE3) cells; Desulfitobacterium hafniense [Ticak 2014]

Purification:
- nickel affinity column chromatography; Desulfitobacterium hafniense [Ticak 2014]

Names used:
- DSY3157; Desulfitobacterium hafniense [Ticak 2014]
- methylCbl:THF methyltransferase; Desulfitobacterium hafniense [Ticak 2014]
- methylcobalamin:tetrahydrofolate methyltransferase; Desulfitobacterium hafniense [Ticak 2014]
- MtgA; Desulfitobacterium hafniense [Ticak 2014]

References:
[Ticak 2014] Ticak, T.; Kountz, D.J.; Girosky, K.E.; Krzycki, J.A.; Ferguson, D.J. A nonpyrrolysine member of the widely distributed trimethylamine methyltransferase family is a glycine betaine methyltransferase (2014), Proc. Natl. Acad. Sci. USA, 111, E4668-E4676 .